Organism: Mus musculus
Source: PhosphoSitePlus regulatory sites

Modified sites with a known effect (3):
- S187 phosphorylation: SGGSSEDsFVEIRMT | process: autophagy, induced | note: regulates mitochondrial homeostasis and pluripotency | PMID 33931895
- S476 phosphorylation: AQMEVYCsDFHAERA | domain CC2-LZ | process: autophagy, induced | note: regulates mitochondrial homeostasis and pluripotency | PMID 33931895
- S517 phosphorylation: EEGGSRQsLMEMQCR | process: autophagy, induced | note: regulates mitochondrial homeostasis and pluripotency | PMID 33931895

Protein: Optn (optineurin)
Protein type: Inhibitor
UniProt: Q8K3K8
